Investigating the Control of Chlorophyll Degradation by Genomic Correlation Mining
Investigating the Control of Chlorophyll Degradation by Genomic Correlation Mining. Frederick P. Ghandchi, et al. PLoS One. 2016;11(9):e0162327. PMC5019398, F3

The above schematic presents a summary of the findings and our current understanding of the relationship between the three different conditions, cold, senescence, and drought, with ATAF1 and PAO gene expression and chlorophyll (Chl) levels in plants. Pointed arrows represent direct relationships between the entities while blind-ended arrows represent inverse relationships between the entities.
